GYPE (Homo sapiens): relations recorded in Comparative Toxicogenomics Database

GYPE is affected by 2,2',4,4',5,5'-hexachlorobiphenyl [PMID 23146750]; Lactic Acid [PMID 30851411]; aflatoxin B1 [PMID 27153756]; cobalt dichloride [PMID 22941251]; copper(II) chloride [PMID 17211630]; copper(II) sulfate [PMID 19549813]; formaldehyde [PMID 27905399]; perfluorooctanoic acid [PMID 23146750]; progesterone [PMID 18497975]; tamoxifen [PMID 15590111]; toluene [PMID 26717081].